App: innate immunity interactions
Curated in InnateDB. Organism: Mus musculus.

Klc1 physically associates with App (physical association). coimmunoprecipitation, PMID 12893827
Mapk8ip1 (Jip1) physically associates with App (physical association). coimmunoprecipitation, epithelial cell, embryonic kidney cell line, PMID 12893827
Mapk8ip1 (Jip1) physically associates with both Klc1 and App (physical association). pull down, epithelial cell, embryonic kidney cell line, PMID 12893827
Mapk8ip2 (Jip2) physically associates with App (physical association). coimmunoprecipitation, epithelial cell, embryonic kidney cell line, PMID 12893827